Organism: Mus musculus
Source: iPTMnet
Note: the organism is that of the substrates

Substrates (phosphorylation sites) (5):
- Rps6ka3 (ribosomal protein S6 kinase A3): S227 (UniProt); PMID 10480933
- Prkaca (protein kinase, cAMP dependent, catalytic, alpha): T198 (UniProt); PMID 22323819
- Pak1 (p21 (RAC1) activated kinase 1): T423 (UniProt); PMID 22669945
- Prkcg (protein kinase C, gamma): T514 (UniProt); PMID 17904530
- Akt1 (Akt serine/threonine kinase 1): T308 (UniProt); PMID 15753085

Enzyme: PDPK1
